Jamestown Canyon encephalitis
KEGG disease H02511
Category: Viral infectious disease

Jamestown Canyon encephalitis is a rare infectious disease characterized by acute fever, meningitis, or meningoencephalitis. It is caused by Jamestown Canyon virus (JCV), a mosquito-borne orthobunyavirus in the California serogroup in the order Bunyavirales of -ssRNA viruses. JCV was first isolated in 1961 from mosquitoes in Jamestown, Colorado. Since then, the virus has been isolated from various mosquito species. JCV neutralizing antibodies have been found in various mammals throughout mainland North America, and identified in humans.

## Pathogens
  Jamestown Canyon virus

## Classification
  Human diseases in ICD-11 classification > 01 Certain infectious or parasitic diseases > Viral infections of the central nervous system > 1C80  Viral encephalitis, not elsewhere classified
  Genome-based classification of infectious diseases > Viral infections > Infections caused by -ssRNA viruses

## Cross-references
  ICD-11: 1C80
  MeSH: D002141

## References
  Gill CM et al. Five Emerging Neuroinvasive Arboviral Diseases: Cache Valley, Eastern Equine Encephalitis, Jamestown Canyon, Powassan, and Usutu. Semin Neurol 39:419-427 (2019) doi:10.1055/s-0039-1687839
  Savard M et al. Jamestown Canyon encephalitis with NORSE and electrographic response to ribavirin: a case report. Epilepsia Open 3:286-289 (2018) doi:10.1002/epi4.12113
  Pastula DM et al. Jamestown Canyon Virus Disease in the United States-2000-2013. Am J Trop Med Hyg 93:384-9 (2015) doi:10.4269/ajtmh.15-0196
